tetraoctylammonium bromide
Homo sapiens, Comparative Toxicogenomics Database, MeSH C520892

Tetraoctylammonium bromide results in decreased activity of protein:
- KCNA3, KCNH2 (PMID 21362439)

Interactions in context:
- [tetraoctylammonium bromide results in decreased activity of KCNA3 protein] which results in decreased import of Thallium (PMID 21362439)
- [tetraoctylammonium bromide results in decreased activity of KCNH2 protein] which results in decreased import of Thallium (PMID 21362439)
